# Dimethylglycine dehydrogenase, mitochondrial (DMGDH, UniProt Q9UI17)

Organism: Homo sapiens
Cofactors: FAD
EC: 1.5.8.4

## Reactions catalysed
Dimethylglycine + Water => Formaldehyde + Sarcosine
Dimethylglycine + Tetrahydrofolate => Sarcosine + 5-Methyltetrahydrofolic acid
Dimethylglycine => Sarcosine